Organism: Homo sapiens
Source: CollecTRI2
Regulator class: candidate transcription cofactor
Content: signed links from curated resources and from text mining of abstracts (ExTRI2); counts in brackets are statements of an increase or a decrease

Activated targets (8):
- GRIN2B (glutamate ionotropic receptor NMDA type subunit 2B): ExTRI2 (2 up, 0 down); PMID 24413569, 15066269, 30051352, 21576927, 16842202
- CDKN1A (cyclin dependent kinase inhibitor 1A): ExTRI2 (3 up, 0 down); PMID 17317670, 21738728
- SMAD3 (SMAD family member 3): ExTRI2; PMID 19847393
- GRIN2A (glutamate ionotropic receptor NMDA type subunit 2A): ExTRI2; PMID 24413569, 30051352
- TGFB1 (transforming growth factor beta 1): ExTRI2; PMID 20962744, 23929772
- TGFBR1 (transforming growth factor beta receptor 1): ExTRI2; PMID 19847393
- TGFBR2 (transforming growth factor beta receptor 2): ExTRI2; PMID 19847393
- TP53 (tumor protein p53): ExTRI2 (3 up, 0 down); PMID 17317670, 30050056

Repressed targets (6):
- MYB (MYB proto-oncogene, transcription factor): ExTRI2; PMID 30863497
- AR (androgen receptor): ExTRI2 (1 up, 1 down); PMID 30863497, 28169398
- MYC (MYC proto-oncogene, bHLH transcription factor): ExTRI2; PMID 30863497
- SIRT1 (sirtuin 1): ExTRI2; PMID 30050056, 33229911
- AKT1 (AKT serine/threonine kinase 1): ExTRI2; PMID 37696385
- NTRK3 (neurotrophic receptor tyrosine kinase 3): ExTRI2; PMID 25613376

Targets with no sign in the literature, given a positive sign by the database's default rules (5):
- RELN (reelin): ExTRI2; PMID 15066269, 16842202
- CASK (calcium/calmodulin dependent serine protein kinase): ExTRI2; PMID 21621739
- CCN2 (cellular communication network factor 2): ExTRI2; PMID 20962744
- EP300 (EP300 lysine acetyltransferase): ExTRI2; PMID 30050056
- FN1 (fibronectin 1): ExTRI2; PMID 20962744

Regulator: TSPYL2 (TSPY like 2)
